Reaction: H(+) + benzo[a]pyrene + O2 + NADPH = NADP(+) + Benzo[a]pyrene-9,10-oxide + H2O
Mass and charge balanced.

The same reaction in each source database:
- KEGG: Benzo[a]pyrene + NADPH + Oxygen + H+ <=> Benzo[a]pyrene-9,10-oxide + NADP+ + H2O
- ModelSEED: NADPH + O2 + H+ + Benzpyrene = H2O + NADP + Benzo[a]pyrene-9,10-oxide
- VMH: O2 + h + Nicotinamide adenine dinucleotide phosphate - reduced + Benzpyrene => Water + Nicotinamide adenine dinucleotide phosphate + Benzo[a]pyrene-9,10-oxide

Names: benzpyrene,NADPH:oxygen oxidoreductase (RH-hydroxylating or -epoxidizing); Benzpyrene, NADPH:oxygen oxidoreductase (RH-hydroxylating or -epoxidizing); -epoxidizing); Benzpyrene, NADPH:oxygen oxidoreductase (RH-hydroxylating or; R07079; unspecific monooxygenase
EC numbers: 1.14.14.-; 1.14.14.1 (unspecific monooxygenase)
Source identifiers: KEGG R07079, ModelSEED rxn04882, VMH HMR_6992
MetaNetX MNXR110787
